SBML model, repository nanni25/Parameter-Estimation-in-Dynamical-Systems: Lactose synthesis

Organism: Homo sapiens
Publication: PMID 806951
Annotated as: Reactome R-HSA-5653890, GO:0005989

Synthesis of the disaccharide lactose takes place within the Golgi apparatus of epithelial cells of the lactating mammary gland. The synthesis itself is a single chemical reaction of free glucose and UDP-galactose to form lactose and UDP. For this reaction to occur, glucose is transported from the cytosol into the Golgi lumen, and B4GALT1 interacts with LALBA (alpha-lactalbumin) to modulate its substrate specificity (Brew and Hill 1975).

Compartments: cytosol GO:0005829; Golgi lumen GO:0005796; Golgi membrane GO:0000139

Species
- Glc [cytosol]: symbol species_70113; Reactome R-ALL-70113. Derived from a Reactome SimpleEntity. This is a small compound
- Lac [Golgi lumen]: symbol species_5653871; Reactome R-ALL-5653871. Derived from a Reactome SimpleEntity. This is a small compound
- UDP-Gal [Golgi lumen]: symbol species_735682; Reactome R-ALL-735682. Derived from a Reactome SimpleEntity. This is a small compound
- Glc [Golgi lumen]: symbol species_964746; Reactome R-ALL-964746. Derived from a Reactome SimpleEntity. This is a small compound
- H+ [Golgi lumen]: symbol species_425969; Reactome R-ALL-425969. Derived from a Reactome SimpleEntity. This is a small compound
- SLC2A1 tetramer [Golgi membrane]: symbol species_5653881; Reactome R-HSA-5653881; UniProt P11166 SLC2A1; Reactome R-MMU-5653881; Reactome R-RNO-5653881; Reactome R-CFA-5653881; Reactome R-BTA-5653881; Reactome R-SSC-5653881; Reactome R-DRE-5653881. Derived from a Reactome Complex. Here is Reactomes nested structure for this complex: (4xP11166). Reactome uses a nested structure for complexes, which cannot be fully represented in SBML Level 3 Version 1 core
- Mn2+ [Golgi lumen]: symbol species_5653875; Reactome R-ALL-5653875. Derived from a Reactome SimpleEntity. This is a small compound
- UDP [Golgi lumen]: symbol species_205687; Reactome R-ALL-205687. Derived from a Reactome SimpleEntity. This is a small compound
- B4GALT1 [Golgi membrane]: symbol species_528072; UniProt P15291 B4GALT1; Reactome R-HSA-528072; Reactome R-MMU-528072; Reactome R-CFA-528072; Reactome R-BTA-528072; Reactome R-SSC-528072; Reactome R-DRE-528072; Reactome R-XTR-528072. Derived from a Reactome EntityWithAccessionedSequence. This is a protein
- B4GALT1:LALBA [Golgi membrane]: symbol species_5653885; Reactome R-HSA-5653885; UniProt P15291 B4GALT1; UniProt P00709 LALBA; Reactome R-MMU-5653885; Reactome R-CFA-5653885; Reactome R-BTA-5653885; Reactome R-SSC-5653885; Reactome R-DRE-5653885. Derived from a Reactome Complex. Here is Reactomes nested structure for this complex: (P15291, P00709). Reactome uses a nested structure for complexes, which cannot be fully represented in SBML Level 3 Version 1 core
- LALBA [Golgi lumen]: symbol species_5653896; UniProt P00709 LALBA; Reactome R-HSA-5653896; Reactome R-MMU-5653896; Reactome R-CFA-5653896; Reactome R-BTA-5653896; Reactome R-SSC-5653896; Reactome R-DRE-5653896; Reactome R-XTR-5653896. Derived from a Reactome EntityWithAccessionedSequence. This is a protein

Reactions
1. B4GALT1 binds LALBA: B4GALT1 [Golgi membrane] + LALBA [Golgi lumen] => B4GALT1:LALBA [Golgi membrane]
   catalyst: LALBA [Golgi lumen]
   stimulators: UDP-Gal [Golgi lumen], Mn2+ [Golgi lumen]
   rate = lambda_reaction_5653886 * species_5653896^10 / (0.5^10 + species_5653896^10) * species_735682^10 / (0.5^10 + species_735682^10) * species_5653875^10 / (0.5^10 + species_5653875^10) * species_528072 * species_5653896
   Reactome R-HSA-5653886, GO:0140767, PMID 11947697, PMID 806951, PMID 11419947
   B4GALT1 (beta-1,4-galactosyltransferase 1) in the Golgi membrane associates with LALBA (alpha-lactalbumin) to form a heterodimer. This binding reaction is positively regulated by Mn2+ ions and UDP-galactose. This heterodimer has been observed both in solution in vitro and in crystalline form (Andrews 1970; Ramakrishnan and Qasba 2001). The galactosyltransferase enzyme is found in the Golgi membrane of many cell types. LALBA is expressed specifically in the lactating mammary gland. Binding LALBA modulates the specificity of the galactosyltransferase enzyme. Alone, B4GALT1 transfers galactose moieties to glycolipids and N-linked oligosaccharides of glycoproteins. Complexed with LALBA, it transfers galactose to free glucose to form lactose (Brew and Hill 1975).
2. B4GALT1:LALBA transfers Gal from UDP-Gal to Glc to form Lac: UDP-Gal [Golgi lumen] + Glc [Golgi lumen] => Lac [Golgi lumen] + H+ [Golgi lumen] + UDP [Golgi lumen]
   catalyst: B4GALT1:LALBA [Golgi membrane]
   rate = lambda_reaction_5653878 * species_5653885^10 / (0.5^10 + species_5653885^10) * species_735682 * species_964746
   Reactome R-HSA-5653878, GO:0004461, EC 2.4.1.22, PMID 11947697, PMID 806951, PMID 11419947
   In the Golgi membrane, the B4GALT1 subunit of the B4GALT1:LALBA (beta-1,4-galactosyltransferase 1 : alpha-lactalbumin) complex catalyzes the transfer of galactose from UDP-galactose to free glucose to form galactose and UDP (Andrews 1970; Ramakrishnan and Qasba 2001). The representation here of a stable protein complex catalyzing the transformation of small molecule substrates provides a simplified view of the true reaction mechanism (Brew and Hill 1975), but is sufficient to identify the key participating molecules and their roles.
3. SLC2A1 tetramer transports Glc from cytosol to Golgi lumen: Glc [cytosol] => Glc [Golgi lumen]
   catalyst: SLC2A1 tetramer [Golgi membrane]
   rate = lambda_reaction_5653873 * species_5653881^10 / (0.5^10 + species_5653881^10) * species_70113
   Reactome R-HSA-5653873, GO:0055056, PMID 10759149
   SLC2A1 (aka GLUT1) tetramer in the Golgi membrane mediates the facilitated diffusion of glucose from the cytosol into the Golgi lumen. SLC2A1, normally confined to the plasma membrane, is also abundant in the Golgi membranes of epithelial cells of the lactating mammary gland, as demonstrated experimentally in mice (Nemeth et al. 2000). It is not known how this physiological state-specific relocalization is regulated.
4. source_70113: (nothing) => Glc [cytosol]
   rate = K_in_70113
5. source_735682: (nothing) => UDP-Gal [Golgi lumen]
   rate = K_in_735682
6. source_5653881: (nothing) => SLC2A1 tetramer [Golgi membrane]
   rate = K_in_5653881
7. source_5653875: (nothing) => Mn2+ [Golgi lumen]
   rate = K_in_5653875
8. source_528072: (nothing) => B4GALT1 [Golgi membrane]
   rate = K_in_528072
9. source_5653896: (nothing) => LALBA [Golgi lumen]
   rate = K_in_5653896
10. sink_5653871: Lac [Golgi lumen] => (nothing)
   rate = K_out_5653871
11. sink_425969: H+ [Golgi lumen] => (nothing)
   rate = K_out_425969
12. sink_205687: UDP [Golgi lumen] => (nothing)
   rate = K_out_205687

Rules and equations
- d(y_70113)/dt = (species_70113 - y_70113) / (time + 1e-06)
- d(y2_70113)/dt = (species_70113^2 - y2_70113) / (time + 1e-06)
- d(y_5653871)/dt = (species_5653871 - y_5653871) / (time + 1e-06)
- d(y2_5653871)/dt = (species_5653871^2 - y2_5653871) / (time + 1e-06)
- d(y_735682)/dt = (species_735682 - y_735682) / (time + 1e-06)
- d(y2_735682)/dt = (species_735682^2 - y2_735682) / (time + 1e-06)
- d(y_964746)/dt = (species_964746 - y_964746) / (time + 1e-06)
- d(y2_964746)/dt = (species_964746^2 - y2_964746) / (time + 1e-06)
- d(y_425969)/dt = (species_425969 - y_425969) / (time + 1e-06)
- d(y2_425969)/dt = (species_425969^2 - y2_425969) / (time + 1e-06)
- d(y_5653881)/dt = (species_5653881 - y_5653881) / (time + 1e-06)
- d(y2_5653881)/dt = (species_5653881^2 - y2_5653881) / (time + 1e-06)
- d(y_5653875)/dt = (species_5653875 - y_5653875) / (time + 1e-06)
- d(y2_5653875)/dt = (species_5653875^2 - y2_5653875) / (time + 1e-06)
- d(y_205687)/dt = (species_205687 - y_205687) / (time + 1e-06)
- d(y2_205687)/dt = (species_205687^2 - y2_205687) / (time + 1e-06)
- d(y_528072)/dt = (species_528072 - y_528072) / (time + 1e-06)
- d(y2_528072)/dt = (species_528072^2 - y2_528072) / (time + 1e-06)
- d(y_5653885)/dt = (species_5653885 - y_5653885) / (time + 1e-06)
- d(y2_5653885)/dt = (species_5653885^2 - y2_5653885) / (time + 1e-06)
- d(y_5653896)/dt = (species_5653896 - y_5653896) / (time + 1e-06)
- d(y2_5653896)/dt = (species_5653896^2 - y2_5653896) / (time + 1e-06)

Parameters
lambda_reaction_5653886 = 10; lambda_reaction_5653878 = 10; lambda_reaction_5653873 = 10; K_in_70113 = 10; K_in_735682 = 10; K_in_5653881 = 10; K_in_5653875 = 10; K_in_528072 = 10; K_in_5653896 = 10; K_out_5653871 = 1; K_out_425969 = 1; K_out_205687 = 1
y_70113 = 0; y2_70113 = 0; y_5653871 = 0; y2_5653871 = 0; y_735682 = 0; y2_735682 = 0; y_964746 = 0; y2_964746 = 0; y_425969 = 0; y2_425969 = 0; y_5653881 = 0; y2_5653881 = 0
y_5653875 = 0; y2_5653875 = 0; y_205687 = 0; y2_205687 = 0; y_528072 = 0; y2_528072 = 0; y_5653885 = 0; y2_5653885 = 0; y_5653896 = 0; y2_5653896 = 0